MNXR198006: (R)-phenyllactyl-CoA:tropine O-phenyllactyltransferase

Reaction: (R)-3-phenyllactoyl-CoA + tropine = (R)-littorine + CoA
Mass and charge balanced.

The same reaction in each source database:
- ModelSEED rxn39900 ((R)-phenyllactyl-CoA:tropine O-phenyllactyltransferase): Tropine + (R)-Phenyllactyl-CoA = CoA + Littorine
